PSEN2 (presenilin 2 (Alzheimer disease 4))
Signalling relations curated in SPIKE. Organism: Homo sapiens.

Member of: Presenilin (family); APP-cleavage (complex); gamma-secretase complex (complex)
Interacts with: BCL2L1 (IP) [PMID 10446169, 16189514]; CIB1 [PMID 10366599]; RAB11A (Y2H) [PMID 10369872]; NOTCH1 [PMID 11518718]; NOTCH3 [PMID 11518718]; NOTCH2 [PMID 11518718]; FHL2 (IP) [PMID 11001931, 16713569]; APH1B [PMID 12297508]; UBQLN1 (IP) [PMID 11076969, 16713569]; PSENEN (IP) [PMID 16189514]; ATP6V0A4 (IP) [PMID 9223340]; FLNA (Y2H) [PMID 9437013]; APH1A (IP) [PMID 16189514]; NOTCH4 [PMID 11518718]; CAPN1 (IP) [PMID 16189514]; FLNB (Y2H) [PMID 9437013]; KCNIP3 (IP) [PMID 16189514]; SRI (IP) [PMID 10748169, 16189514]